Reaction catalysed:
- an N-hydroxyarylamine + acetyl-CoA = an N-acetoxyarylamine + CoA
Rhea reactions: an N-hydroxyarylamine + acetyl-CoA = an N-acetoxyarylamine + CoA (RHEA:20277)

Swiss-Prot proteins (16 in 11 organisms):
- Bos taurus (Bovine): NAT1 (Q1JPA6)
- Escherichia coli (strain K12): nhoA (P77567)
- Felis catus (Cat) (Felis silvestris catus): NAT1 (O62696)
- Gallus gallus (Chicken): P13914
- Homo sapiens (Human): NAT1 (P18440), NAT2 (P11245)
- Macaca mulatta (Rhesus macaque): NAT2 (Q7YRG5)
- Mesocricetus auratus (Golden hamster): NAT1 (P50292), NAT2 (P50293)
- Mus musculus (Mouse): Nat1 (P50294), Nat2 (P50295)
- Oryctolagus cuniculus (Rabbit): NAT1 (P18605), NAT2 (P11246)
- Rattus norvegicus (Rat): Nat1 (P50297), Nat2 (P50298)
- Salmonella typhimurium (strain LT2 / SGSC1412 / ATCC 700720): nhoA (Q00267)

This is EC 2.3.1.118, N-hydroxyarylamine O-acetyltransferase.
Other names: arylamine N-acetyltransferase; arylhydroxamate N,O-acetyltransferase
Class: Transferases (EC 2.-.-.-) > Acyltransferases (EC 2.3.-.-) > Transferring groups other than amino-acyl groups (EC 2.3.1.-)
Comments:
- The enzyme from liver, but not that from bacteria, can also catalyze N-acetylation of arylamines and N,O-acetylation of arylhydroxamates.
